One subsystem of Parageobacillus thermoglucosidasius NCIMB 11955 genome-scale model (BioModels BIOMD0000001084), a genome-scale metabolic model of Parageobacillus thermoglucosidasius: 15 reactions and 13 genes.

1. acetyl-CoA:L-serine O-acetyltransferase, EC 2.3.1.30
   Acetyl-CoA + L-Serine <-> CoA + O-Acetyl-L-serine  (cytosol)
   Genes: RTMO04866

2. O3-acetyl-L-serine:hydrogen-sulfide 2-amino-2-carboxyethyltransferase, EC 2.5.1.47, 2.5.1.65
   Hydrogen + O-Acetyl-L-serine -> Acetate + H+ + L-Cysteine  (cytosol)
   Genes: RTMO02459 or RTMO02285 or RTMO00444 or RTMO02967 or RTMO01843

3. O-Acetyl-L-homoserine succinate-lyase (adding cysteine), EC 2.5.1.48
   O-Acetylhomoserine + L-Cysteine <-> L-Cystathionine + Acetate + H+  (cytosol)
   Genes: RTMO03881

4. O3-Acetyl-L-serine acetate-lyase (adding hydrogen sulfide), EC 2.5.1.47
   Hydrogen selenide + O-Acetyl-L-serine -> L-Selenocysteine + Acetate + H+  (cytosol)
   Genes: RTMO01843 or RTMO02967 or RTMO00444 or RTMO02459 or RTMO02285

5. O-phosphorylhomoserine phosphate-lyase (adding selenocysteine), EC 2.5.1.48
   L-Selenocysteine + O-Phospho-L-homoserine -> L-Selenocystathionine + H+ + Orthophosphate  (cytosol)
   Genes: RTMO03881

6. O-Acetylhomoserine succinate-lyase (adding cysteine), EC 2.5.1.48
   O-Acetylhomoserine + L-Selenocysteine -> L-Selenocystathionine + Acetate + H+  (cytosol)
   Genes: RTMO03881

7. O-succinyl-L-homoserine succinate-lyase (adding selenocysteine), EC 2.5.1.48
   L-Selenocysteine + O-Succinyl-L-homoserine -> L-Selenocystathionine + Succinate + H+  (cytosol)
   Genes: RTMO03881

8. Succinyl-CoA:L-homoserine O-succinyltransferase, EC 2.3.1.46
   Succinyl-CoA + L-Homoserine -> CoA + O-Succinyl-L-homoserine  (cytosol)
   Genes: RTMO02131

9. O-Succinyl-L-homoserine succinate-lyase (deaminating, EC 2.5.1.48
   H2O + O-Succinyl-L-homoserine -> Ammonium + Succinate + H+ + 2-Oxobutanoate  (cytosol)
   Genes: RTMO03881 Closed in the default model.

10. thiosulfate:cyanide sulfurtranserase, EC 2.8.1.1
   Cyanide + Thiosulfate + 3 H+ -> Thiocyanate + Sulfite  (cytosol)
   Genes: RTMO12345

11. hydrogen-sulfide:NADP+ oxidoreductase, EC 1.8.1.2
   Sulfite + 3 NADPH + 3 H+ -> 3 H2O + Hydrogen + 3 NADP+  (cytosol)
   Genes: RTMO12345

12. Sulfate adenylyltransferase, EC 2.7.7.4
   ATP + H+ + Sulfate -> Pyrophosphate + Adenosine 5-phosphosulfate  (cytosol)
   Genes: RTMO06056

13. Adenylyl-sulfate kinase, EC 2.7.1.25
   ATP + Adenosine 5-phosphosulfate -> H+ + ADP + 3-Phosphoadenylyl sulfate  (cytosol)
   Genes: RTMO06057

14. Phosphoadenylyl-sulfate reductase (thioredoxin), EC 1.8.4.8
   thioredoxin (trdrd_c) + 3-Phosphoadenylyl sulfate -> thioredoxin (trdox_c) + Sulfite + Adenosine 3,5-bisphosphate  (cytosol)
   Genes: RTMO06058

15. 3,5-bisphosphate nucleotidase, EC 3.1.3.7, 3.1.3.97
   H2O + Adenosine 3,5-bisphosphate -> AMP + Orthophosphate  (cytosol)
   Genes: RTMO06059

Subsystem: 00920 - Sulfur metabolism